Text mining of the figure suggests these Homo sapiens genes: IDH2, IDH1

Caption: Altered metabolism in gliomas with IDH1 mutations. In the presence of an IDH mutation, normal αKG flux is diverted to generate the oncometabolite D2HG, which acts as a competitive inhibitor of αKG-dependent enzymes. Elevated D2HG ultimately increases genome-wide levels of DNA methylation by inhibition TET cytosine hydroxylases, key enzymes that promote the active demethylation of 5-methylcytosine. D2HG also inhibits histone lysine demethylases and prolyl hydroxylase, thus increasing histone H3 trimethylation and disrupting normal collagen maturation. Glioma cells maintain normal levels of key metabolites in the presence of IDH mutations by increasing the relative anaplerotic flux of glutamine and glutamate into the TCA cycle. This pathway of reductive glutamine metabolism maintains levels of TCA metabolites that are critical for biosynthetic processes.
Paper: Isocitrate dehydrogenase mutations in gliomas. Matthew S. Waitkus, et al. Neuro Oncol. 2016 Jan;18(1):16-26. PMC4677412, Fig. 4
Pathway figure: Altered metabolism in gliomas with IDH1 mutations
